Demethylcitalopram (cpd16412) in ModelSEED biochemistry

formula C19H20FN2O, charge 1, mass 311.0; SMILES C[NH2+]CCCC1(c2ccc(F)cc2)OCc2cc(C#N)ccc21; InChIKey PTJADDMMFYXMMG-UHFFFAOYSA-O

KEGG C16608; BiGG dmcital

Formed in:
- Citalopram <=> Demethylcitalopram (rxn11870, EC 1.14.14.1)
- O2 + Citalopram => Formate + H+ + Demethylcitalopram (rxn34676)
Consumed in:
- Demethylcitalopram <=> Didemethylcitalopram (rxn11872, EC 1.14.14.1)
- Demethylcitalopram => Citalopram aldehyde (rxn11874, EC 1.4.3.4)
- H2O + O2 + Demethylcitalopram => H2O2 + Methanamine + Citalopram aldehyde (rxn12039, EC 1.4.3.4)
- O2 + Demethylcitalopram => Formate + H+ + Didemethylcitalopram (rxn34680)